Enzyme: glutamate formimidoyltransferase
EC 2.1.2.5
Class: Transferases > Transferring one-carbon groups > Hydroxymethyl-, formyl- and related transferases
Systematic name: 5-formimidoyltetrahydrofolate:L-glutamate N-formimidoyltransferase
Also called: FTCD (gene name); glutamate formyltransferase; formiminoglutamic acid transferase; formiminoglutamic formiminotransferase; glutamate formiminotransferase

Reaction:
* 5-formimidoyltetrahydrofolate + L-glutamate = tetrahydrofolate + N-formimidoyl-L-glutamate

Reactions in KEGG:
* Folinic acid + L-Glutamate <=> Tetrahydrofolate + N-Formyl-L-glutamate (R03189)
* 5-Formiminotetrahydrofolate + L-Glutamate <=> Tetrahydrofolate + N-Formimino-L-glutamate (R02287)

Substrates:
* 5-formimidoyltetrahydrofolate; L-glutamate

Products:
* tetrahydrofolate; N-formimidoyl-L-glutamate

Pathways:
* Histidine metabolism (map00340)
* One carbon pool by folate (map00670)
* Metabolic pathways (map01100)

Comment:
* The enzyme also catalyses formyl transfer from 5-formyltetrahydrofolate to L-glutamate. In eukaryotes, it occurs as a bifunctional enzyme that also has formimidoyltetrahydrofolate cyclodeaminase (EC 4.3.1.4) activity.

Orthologs:
* glutamate formiminotransferase / formiminotetrahydrofolate cyclodeaminase (FTCD, K13990): human FTCD
* glutamate formiminotransferase / 5-formyltetrahydrofolate cyclo-ligase (fctD, K00603)

History:
* EC 2.1.2.5 created 1961, modified 2000 (EC 2.1.2.6 created 1965, incorporated 1984)

References:
* MILLER A and WAELSCH H. Formimino transfer from formamidinoglutaric acid to tetrahydrofolic acid. J Biol Chem 228:397-417 (1957) PMID:13475327
* SILVERMAN M et al. Citrovorum factor and the synthesis of formylglutamic acid. J Biol Chem 226:83-94 (1957) PMID:13428739
* TABOR H and WYNGARDEN L. The enzymatic formation of formiminotetrahydrofolic acid, 5,10-methenyltetrahydrofolic acid, and 10-formyltetrahydrofolic acid in the metabolism of formiminoglutamic acid. J Biol Chem 234:1830-46 (1959) PMID:13672973
* Kohls D et al. The crystal structure of the formiminotransferase domain of formiminotransferase-cyclodeaminase: implications for substrate channeling in a bifunctional enzyme. Structure 8:35-46 (2000) PMID:10673422
* Mao Y et al. Structure of the bifunctional and Golgi-associated formiminotransferase cyclodeaminase octamer. EMBO J 23:2963-71 (2004) PMID:15272307
* Jeanguenin L et al. Moonlighting glutamate formiminotransferases can functionally replace 5-formyltetrahydrofolate cycloligase. J Biol Chem 285:41557-66 (2010) PMID:20952389
